Inhibitors of the Hh signaling pathway target different Hh signaling components
The Role of Hedgehog Signaling in Tumor Induced Bone Disease. Shellese A. Cannonier, et al. Cancers (Basel). 2015 Sep;7(3):1658-1683. PMC4586789, F3

Inhibitors of the Hh signaling pathway target different Hh signaling components. (i) Smo is the first identified target for Hh inhibition and remains the best studied. Smo inhibitors function by binding directly to Smo and preventing downstream activation; (ii) Indirect Gli inhibitors inhibit Hh signaling downstream of Smo, but have differing mechanisms. HPI-1 and Imiquimod increase Gli degradation (iia), while HPI-2 and HPI-3 prevent Gli protein activation (iib). HPI-4 inhibits ciliogenesis, while arsenic trioxide prevents Gli trafficking to the primary cilium (iic); (iii) Direct Gli inhibitors inhibit Hh signaling by binding directly to Gli protein and inhibiting its transcriptional activity. GANT58 prevents Gli translocation to the nucleus. GANT61 and Glabrescione B inhibit transcription of Hh target genes, by interfering with the DNA binding pocket of Gli protein.

Possible Homo sapiens genes, matched automatically to the figure's text: SMO, SHH, IHH, DHH, SUFU
Possible Mus musculus genes, matched automatically to the figure's text: Smo, pf, Shh, Ihh, Dhh, Hpi2, Sufu
